MNXR165937: diamine transaminase

Reaction: an omega-aminoaldehyde + L-glutamate = an alkane-alpha,omega-diamine + 2-oxoglutarate
Not balanced or not checked.
Compounds:
- an omega-aminoaldehyde (MNXM1088830; rheaP:12750)
- L-glutamate (MNXM741173; chebi:29985), C5H8NO4, charge -1, SMILES [NH3+][C@@H](CCC(=O)[O-])C(=O)[O-]
- an alkane-alpha,omega-diamine (MNXM1088988; rheaP:9766)
- 2-oxoglutarate (MNXM1368744; chebi:16810), C5H4O5, charge -2, SMILES O=C([O-])CCC(=O)C(=O)[O-]
EC numbers: 2.6.1.29 (diamine transaminase)

The same reaction in each source database:
- Rhea 18217: an alkane-alpha,omega-diamine + 2-oxoglutarate = an omega-aminoaldehyde + L-glutamate
